Ziprasidone H1 Antihistamine Smooth Muscle Relaxation Action Pathway (SMP0174957, PW176643)

Organism: Homo sapiens
Category: Metabolite Pathway / Drug Action

Description:
Ziprasidone is a weak H1-antihistamine. H1-antihistamines interfere with the agonist action of histamine at the H1 receptor and are administered to attenuate inflammatory process in order to treat conditions such as allergic rhinitis, allergic conjunctivitis, and urticaria. H1-antihistamines act on H1 receptors in T-cells to inhibit the immune response, in blood vessels to constrict dilated blood vessels, and in smooth muscles of lungs and intestines to relax those muscles. H1-antihistamines interfere with the agonist action of histamine at the H1 receptor and are administered to attenuate inflammatory process in order to treat conditions such as allergic rhinitis, allergic conjunctivitis, and urticaria. H1-antihistamines act on H1 receptors in T-cells to inhibit the immune response, in blood vessels to constrict dilated blood vessels, and in smooth muscles of lungs and intestines to relax those muscles. Allergies causes blood vessel dilation which causes swelling (edema) and fluid leakage. Ziprasidone also inhibits the H1 histamine receptor on bronchiole smooth muscle myocytes. This normally activates the Gq signalling cascade which activates phospholipase C which catalyzes the production of Inositol 1,4,5-trisphosphate (IP3) and Diacylglycerol (DAG). Because of the inhibition, IP3 doesn't activate the release of calcium from the sarcoplasmic reticulum, and DAG doesn't activate the release of calcium into the cytosol of the endothelial cell. This causes a low concentration of calcium in the cytosol, and it, therefore, cannot bind to calmodulin.Calcium bound calmodulin is required for the activation of myosin light chain kinase. This prevents the phosphorylation of myosin light chain 3, causing an accumulation of myosin light chain 3. This causes muscle relaxation, opening up the bronchioles in the lungs, making breathing easier.

Proteins:
Protein kinase C alpha type (PRKCA, P17252); Myosin light chain kinase, smooth muscle (MYLK, Q15746); Histamine H1 receptor (HRH1, P35367); Voltage-dependent P/Q-type calcium channel subunit alpha-1A (CACNA1A, O00555); Voltage-dependent L-type calcium channel subunit beta-1 (CACNB1, Q02641); Voltage-dependent calcium channel subunit alpha-2/delta-2 (CACNA2D2, Q9NY47); Inositol 1,4,5-trisphosphate receptor type 1 (ITPR1, Q14643); Myosin light chain 3 (MYL3, P08590); Calmodulin-1 (CALM1, P0DP23); Phospholipase; Calmodulin; Kinase

Genes in the diagram:
GNAQ, PLCB1, PPP1CB

Compounds and other labels in the diagram:
Calcium; diacylglycerol; Histamine; Inhibition; Inositol 1,4,5-trisphosphate; Magnesium; Manganese; Phosphatidylinositol 4,5-bisphosphate; Protein; Ziprasidone

References:
PMID 29126136, PMID 17139284, PMID 17016423, PMID 6387510, PMID 6385987, PMID 7925473, PMID 12508121, PMID 3417683, PMID 3357795, PMID 2789520, PMID 11118617, PMID 10760467, PMID 9628581, PMID 10198165, PMID 8575746